Peptidoglycan biosynthesis in Pasteurella multocida (strain Pm70)

Class: Cell wall biogenesis

Member: D-alanine--D-alanine ligase, gene ddl (PM0144), UniProt P57819, EC 6.3.2.4
  2 D-alanine + ATP = D-alanyl-D-alanine + ADP + phosphate + H(+) [RHEA:11224]
  Cofactors: Mg(2+), Mn(2+)
  Location: Cytoplasm
  Evidence for the pathway: by sequence model
Member: Probable peptidoglycan glycosyltransferase FtsW, gene ftsW (PM0141), UniProt Q9CPA9, EC 2.4.99.28
  [GlcNAc-(1->4)-Mur2Ac(oyl-L-Ala-gamma-D-Glu-L-Lys-D-Ala-D-Ala)](n)-di-trans,octa-cis-undecaprenyl diphosphate + beta-D-GlcNAc-(1->4)-Mur2Ac(oyl-L-Ala-gamma-D-Glu-L-Lys-D-Ala-D-Ala)-di-trans,octa-cis-undecaprenyl diphosphate = [GlcNAc-(1->4)-Mur2Ac(oyl-L-Ala-gamma-D-Glu-L-Lys-D-Ala-D-Ala)](n+1)-di-trans,octa-cis-undecaprenyl diphosphate + di-trans,octa-cis-undecaprenyl diphosphate + H(+) [RHEA:23708]
  Location: Cell inner membrane; Multi-pass membrane protein
  Evidence for the pathway: by sequence model
Member: Phospho-N-acetylmuramoyl-pentapeptide-transferase, gene mraY (PM0139), UniProt P57816, EC 2.7.8.13
  UDP-N-acetyl-alpha-D-muramoyl-L-alanyl-gamma-D-glutamyl-meso-2,6-diaminopimeloyl-D-alanyl-D-alanine + di-trans,octa-cis-undecaprenyl phosphate = di-trans,octa-cis-undecaprenyl diphospho-N-acetyl-alpha-D-muramoyl-L-alanyl-D-glutamyl-meso-2,6-diaminopimeloyl-D-alanyl-D-alanine + UMP [RHEA:28386]
  Cofactors: Mg(2+)
  Location: Cell inner membrane; Multi-pass membrane protein
  Function: Catalyzes the initial step of the lipid cycle reactions in the biosynthesis of the cell wall peptidoglycan: transfers peptidoglycan precursor phospho-MurNAc-pentapeptide from UDP-MurNAc-pentapeptide onto the lipid carrier undecaprenyl phosphate, yielding undecaprenyl-pyrophosphoryl-MurNAc-pentapeptide, known as lipid I.
  Evidence for the pathway: by sequence model
Member: Biosynthetic peptidoglycan transglycosylase, gene mtgA (PM0324), UniProt Q9CNV0, EC 2.4.99.28
  [GlcNAc-(1->4)-Mur2Ac(oyl-L-Ala-gamma-D-Glu-L-Lys-D-Ala-D-Ala)](n)-di-trans,octa-cis-undecaprenyl diphosphate + beta-D-GlcNAc-(1->4)-Mur2Ac(oyl-L-Ala-gamma-D-Glu-L-Lys-D-Ala-D-Ala)-di-trans,octa-cis-undecaprenyl diphosphate = [GlcNAc-(1->4)-Mur2Ac(oyl-L-Ala-gamma-D-Glu-L-Lys-D-Ala-D-Ala)](n+1)-di-trans,octa-cis-undecaprenyl diphosphate + di-trans,octa-cis-undecaprenyl diphosphate + H(+) [RHEA:23708]
  Location: Cell inner membrane; Single-pass membrane protein
  Function: Peptidoglycan polymerase that catalyzes glycan chain elongation from lipid-linked precursors.
  Evidence for the pathway: by sequence model
Member: UDP-N-acetylglucosamine 1-carboxyvinyltransferase, gene murA (PM0180), UniProt P57821, EC 2.5.1.7
  phosphoenolpyruvate + UDP-N-acetyl-alpha-D-glucosamine = UDP-N-acetyl-3-O-(1-carboxyvinyl)-alpha-D-glucosamine + phosphate [RHEA:18681]
  Location: Cytoplasm
  Function: Cell wall formation. Adds enolpyruvyl to UDP-N-acetylglucosamine.
  Evidence for the pathway: by sequence model
Member: UDP-N-acetylenolpyruvoylglucosamine reductase, gene murB (PM1589), UniProt P57952, EC 1.3.1.98
  UDP-N-acetyl-alpha-D-muramate + NADP(+) = UDP-N-acetyl-3-O-(1-carboxyvinyl)-alpha-D-glucosamine + NADPH + H(+) [RHEA:12248]
  Cofactors: FAD
  Location: Cytoplasm
Member: UDP-N-acetylmuramate--L-alanine ligase, gene murC (PM0143), UniProt P57818, EC 6.3.2.8
  UDP-N-acetyl-alpha-D-muramate + L-alanine + ATP = UDP-N-acetyl-alpha-D-muramoyl-L-alanine + ADP + phosphate + H(+) [RHEA:23372]
  Location: Cytoplasm
  Evidence for the pathway: by sequence model
Member: UDP-N-acetylmuramoylalanine--D-glutamate ligase, gene murD (PM0140), UniProt Q9CPB0, EC 6.3.2.9
  UDP-N-acetyl-alpha-D-muramoyl-L-alanine + D-glutamate + ATP = UDP-N-acetyl-alpha-D-muramoyl-L-alanyl-D-glutamate + ADP + phosphate + H(+) [RHEA:16429]
  Location: Cytoplasm
  Evidence for the pathway: by sequence model
Member: UDP-N-acetylmuramoyl-L-alanyl-D-glutamate--2,6-diaminopimelate ligase, gene murE (PM0137), UniProt P57815, EC 6.3.2.13
  UDP-N-acetyl-alpha-D-muramoyl-L-alanyl-D-glutamate + meso-2,6-diaminopimelate + ATP = UDP-N-acetyl-alpha-D-muramoyl-L-alanyl-gamma-D-glutamyl-meso-2,6-diaminopimelate + ADP + phosphate + H(+) [RHEA:23676]
  Cofactors: Mg(2+)
  Location: Cytoplasm
  Evidence for the pathway: by sequence model
Member: UDP-N-acetylglucosamine--N-acetylmuramyl-(pentapeptide) pyrophosphoryl-undecaprenol N-acetylglucosamine transferase, gene murG (PM0142), UniProt P57817, EC 2.4.1.227
  di-trans,octa-cis-undecaprenyl diphospho-N-acetyl-alpha-D-muramoyl-L-alanyl-D-glutamyl-meso-2,6-diaminopimeloyl-D-alanyl-D-alanine + UDP-N-acetyl-alpha-D-glucosamine = di-trans,octa-cis-undecaprenyl diphospho-[N-acetyl-alpha-D-glucosaminyl-(1->4)]-N-acetyl-alpha-D-muramoyl-L-alanyl-D-glutamyl-meso-2,6-diaminopimeloyl-D-alanyl-D-alanine + UDP + H(+) [RHEA:31227]
  Location: Cell inner membrane; Peripheral membrane protein; Cytoplasmic side
  Evidence for the pathway: by sequence model
Member: Glutamate racemase, gene murI (PM0917), UniProt P57887, EC 5.1.1.3
  L-glutamate = D-glutamate [RHEA:12813]
  Evidence for the pathway: by sequence model
